MNXR121249: 3'-phosphate/5'-hydroxy nucleic acid ligase

Reaction: GMP + diphosphate + RNA = GTP + an [RNA]-3'-ribonucleoside-3'-phosphate + a 3'-half-tRNA molecule with a 5'-OH end
Not balanced or not checked.
Compounds:
- GMP (MNXM1101285; chebi:58115), C10H12N5O8P, charge -2, SMILES NC1=NC2=C(N=CN2[C@@H]2O[C@H](COP(=O)([O-])[O-])[C@@H](O)[C@H]2O)C(=O)N1
- diphosphate (MNXM11; chebi:33019), HO7P2, charge -3, SMILES [H]OP(=O)([O-])OP(=O)([O-])[O-]
- RNA (MNXM90337; keggC:C00046), C15H26O19P3*3, charge 0, SMILES [*][C@@H]1O[C@H](COP(=O)(O)O[C@H]2[C@@H](O)[C@H]([*])O[C@@H]2COP(=O)(O)O[C@H]2[C@@H](O)[C@H]([*])O[C@@H]2COP(=O)(O)O)[C@@H](O)[C@H]1O
- GTP (MNXM1103553; chebi:37565), C10H12N5O14P3, charge -4, SMILES NC1=NC2=C(N=CN2[C@@H]2O[C@H](COP(=O)([O-])OP(=O)([O-])OP(=O)([O-])[O-])[C@@H](O)[C@H]2O)C(=O)N1
- an [RNA]-3'-ribonucleoside-3'-phosphate (MNXM728800; metacycM:3-Prime-Phosphate-Terminated-RNAs), C5H7O10P2*2, charge -3, SMILES [*]OP(=O)([O-])OC[C@H]1O[C@@H]([*])[C@H](O)[C@@H]1OP(=O)([O-])[O-]
- a 3'-half-tRNA molecule with a 5'-OH end (MNXM729271; metacycM:Pre-tRNA-3-prime-half-molecules), C5H8O7P*2, charge -1, SMILES [*]OP(=O)([O-])O[C@H]1[C@@H](O)[C@H]([*])O[C@@H]1CO
EC numbers: 6.5.1.8 (3'-phosphate/5'-hydroxy nucleic acid ligase)

The same reaction in each source database:
- MetaCyc RXN-17905: an [RNA]-3'-ribonucleoside-3'-phosphate + a 5'-hydroxy-ribonucleotide-3'-[RNA] + GTP => a ribonucleic acid + GMP + diphosphate
